Reaction: O2 + ent-Cassa-12,15-diene + NADPH + H+ <-> H2O + 11alpha-Hydroxy-ent-cassa-12,15-diene + NADP+ (SABIO-RK)

Oryza sativa: ent-cassa-12,15-diene 11-hydroxylase (EC 1.14.14.112), CYP76M7 (Q69X58). Source: CYP76M7 is an ent-cassadiene C11alpha-hydroxylase defining a second multifunctional diterpenoid biosynthetic gene cluster in rice (PMID 19825834).
  O2 + NADPH + H+ + ent-Cassa-12,15-diene => NADP+ + H2O + 11alpha-Hydroxy-ent-cassa-12,15-diene; rate law Michaelis-Menten; recombinant; concentration(ent-Cassa-12,15-diene) 2e-06 to 0.00018 M, specific enz. activity 2.167e-06 ± 3.333e-07 mol s^-1 g^-1, Km(ent-Cassa-12,15-diene) 3.9e-05 ± 1e-05 M
Oryza sativa: oryzalexin D synthase (EC 1.14.14.123), CYP76M8 (Q6YTF1). Source: Characterization of CYP76M5-8 indicates metabolic plasticity within a plant biosynthetic gene cluster (PMID 22215681).
  NADPH + H+ + O2 + ent-Cassa-12,15-diene => NADP+ + 11alpha-Hydroxy-ent-cassa-12,15-diene + H2O